MNXR202009: reaction in the MetaNetX namespace

Reaction: NADH + H(+) + 3,4-dihydroxystyrene = 4-ethylcatechol + NAD(+)
Mass and charge balanced.
Compounds:
- NADH (MNXM10; chebi:57945), C21H27N7O14P2, charge -2, SMILES NC(=O)C1=CN([C@@H]2O[C@H](COP(=O)([O-])OP(=O)([O-])OC[C@H]3O[C@@H](N4C=NC5=C4N=CN=C5N)[C@H](O)[C@@H]3O)[C@@H](O)[C@H]2O)C=CC1
- H(+) (MNXM1; mnx:PROTON), H, charge 1, SMILES [H+]
- 3,4-dihydroxystyrene (MNXM9958; chebi:1390), C8H8O2, charge 0, SMILES C=CC1=CC=C(O)C(O)=C1
- 4-ethylcatechol (MNXM117867; chebi:179260), C8H10O2, charge 0, SMILES CCC1=CC(O)=C(O)C=C1
- NAD(+) (MNXM8; chebi:57540), C21H26N7O14P2, charge -1, SMILES NC(=O)C1=CC=C[N+]([C@@H]2O[C@H](COP(=O)([O-])OP(=O)([O-])OC[C@H]3O[C@@H](N4C=NC5=C4N=CN=C5N)[C@H](O)[C@@H]3O)[C@@H](O)[C@H]2O)=C1

The same reaction in each source database:
- Rhea 73955: 3,4-dihydroxystyrene + NADH + H(+) = 4-ethylcatechol + NAD(+)
